Caption: (a) The glucosinolate (GLS) pathway. GSH, glutathione. (b) Glucosinolate hydrolysis to form epithionitrile, nitrile, thiocyanate and isothiocyanate.
Paper: Recent Progress in the Metabolic Engineering of Alkaloids in Plant Systems. Weslee S. Glenn, et al. Curr Opin Biotechnol. ;24(2):354-365. PMC3552043, Figure 3
Pathway figure: The glucosinolate (GLS) pathway
